RHEA:83603: (1S,4S)-4-[(4-methoxyphenyl)methyl]-2-methyl-2,5-diazaspiro[bicyclo[3.2.1]octane-6,1'-cyclohexan]-4'-one + 2-oxoglutarate + O2 = (2S)-3-(4-methoxyphenyl)-2-[(3S)-3-(methylamino)-8-oxo-1-azaspiro[4.5]decan-1-yl]propanal + succinate + CO2

Participants:
- (1S,4S)-4-[(4-methoxyphenyl)methyl]-2-methyl-2,5-diazaspiro[bicyclo[3.2.1]octane-6,1'-cyclohexan]-4'-one [(1S,4S)-4-[(4-methoxyphenyl)methyl]-2-methyl-2,5-diazaspiro[bicyclo[3.2.1]octane-6,1'-cyclohexan]-4'-one(1+)]: CHEBI:233178; formula C20H29N2O2, charge 1; SMILES COc1ccc(C[C@H]2CN(C)[C@@H]3C[NH+]2C2(CCC(=O)CC2)C3)cc1
- 2-oxoglutarate [2-oxoglutarate(2−)]: CHEBI:16810; formula C5H4O5, charge -2; SMILES O=C([O-])CCC(=O)C(=O)[O-]
- O2 [dioxygen]: CHEBI:15379; formula O2, charge 0; SMILES O=O
- (2S)-3-(4-methoxyphenyl)-2-[(3S)-3-(methylamino)-8-oxo-1-azaspiro[4.5]decan-1-yl]propanal [(2S)-3-(4-methoxyphenyl)-2-[(3S)-3-(methylamino)-8-oxo-1-azaspiro[4.5]decan-1-yl]propanal(1+)]: CHEBI:233179; formula C20H29N2O3, charge 1; SMILES C[NH2+][C@@H]1CN([C@H](C=O)Cc2ccc(OC)cc2)C2(CCC(=O)CC2)C1
- succinate [succinate(2−)]: CHEBI:30031; formula C4H4O4, charge -2; SMILES O=C([O-])CCC(=O)[O-]
- CO2 [carbon dioxide]: CHEBI:16526; formula CO2, charge 0; SMILES O=C=O
Reaction SMILES (left to right): COC1=CC=C(C[C@H]2CN(C)[C@@H]3C[NH+]2C2(CCC(=O)CC2)C3)C=C1.O=C([O-])CCC(=O)C(=O)[O-].O=O>>C[NH2+][C@@H]1CN([C@H](C=O)CC2=CC=C(OC)C=C2)C2(CCC(=O)CC2)C1.O=C([O-])CCC(=O)[O-].O=C=O
Status: approved, chemically balanced.

Enzymes curated in Swiss-Prot (1 proteins, 1 organisms):
- Cladobotryum sp: FrzA, Dioxygenase FrzG (A0A7T8F1J7; physiological direction left-to-right; experimental; PMID:33372776)

Literature: PMID:33372776
